A biochemical reaction

## Equation
Acetyl-CoA + dTDP-3-amino-3,6-dideoxy-alpha-D-galactopyranose <=> CoA + dTDP-3-acetamido-3,6-dideoxy-alpha-D-galactopyranose

## Compounds
* CoA (C00010, C21H36N7O16P3S)
* Acetyl-CoA (C00024, C23H38N7O17P3S)
* dTDP-3-amino-3,6-dideoxy-alpha-D-galactopyranose (C19947, C16H27N3O14P2)
* dTDP-3-acetamido-3,6-dideoxy-alpha-D-galactopyranose (C20156, C18H29N3O15P2)

## Substrate-product pairs
* CoA / Acetyl-CoA (RC00004)
* dTDP-3-amino-3,6-dideoxy-alpha-D-galactopyranose / dTDP-3-acetamido-3,6-dideoxy-alpha-D-galactopyranose (RC00166)

## Pathways
* Polyketide sugar unit biosynthesis (map00523)
* Biosynthesis of various nucleotide sugars (map00541)
* Metabolic pathways (map01100)
* Biosynthesis of secondary metabolites (map01110)
* Biosynthesis of nucleotide sugars (map01250)

## Modules
* dTDP-D-Fuc3NAc biosynthesis, Glc-1P => dTDP-D-Fuc3NAc (M01023)

The reaction described above: acetyl-CoA:dTDP-3-amino-3,6-dideoxy-alpha-D-galactopyranose 3-N-acetyltransferase
KEGG reaction R09873

## Enzymes
* dTDP-3-amino-3,6-dideoxy-alpha-D-galactopyranose 3-N-acetyltransferase (EC 2.3.1.197)

## Orthologs
* dTDP-3-amino-3,6-dideoxy-alpha-D-galactopyranose 3-N-acetyltransferase (fdtC, K20681)

## Cross-references
* RHEA: 32098
